SPC24 (Homo sapiens): relations recorded in Comparative Toxicogenomics Database

SPC24 is affected by (-)-epigallocatechin 3-gallate [PMID 22079256]; 17beta-estradiol [PMID 18310284, 31614463]; 2,2',4,4'-Tetrabromodiphenyl ether [PMID 19095052]; 3,4-dichloroaniline [PMID 24172598]; Enterolactone [PMID 19167446]; N(alpha)-methyl-L-tryptophan [PMID 31054353]; N-Nitrosopyrrolidine [PMID 32234424]; Resveratrol [PMID 19167446]; Zinc deficiency [PMID 22171008]; all-trans-retinoic acid [PMID 33167477]; benzo[a]pyrene [PMID 20064835, 27901495]; benzo[a]pyrene diol epoxide I [PMID 20382639]; bis(2-chloroethyl) sulfide [PMID 25102026]; bisphenol A [PMID 21786754, 29275510, 30903817, 35192832]; butan-1-ol [PMID 29432896]; butanal [PMID 26079696]; calcitriol [PMID 21592394]; cisplatin [PMID 27594783]; coumarin [PMID 35688186]; coumestrol [PMID 19167446]; dioxygen [PMID 26516004]; diuron [PMID 24172598]; ethanol [PMID 23378141]; folic acid [PMID 24657277]; ivermectin [PMID 32959892].
SPC24 is affected by leflunomide [PMID 24136188, 28988120]; methotrexate [PMID 24657277]; methylisothiazolinone [PMID 31629900]; methylmercury chloride [PMID 28001369]; palbociclib [PMID 22869556]; paracetamol [PMID 22230336, 29067470, 33387578]; perfluorononanoic acid [PMID 32588087]; perfluorooctanoic acid [PMID 36326898]; phytoestrogen [PMID 18310284]; potassium chromate [PMID 22079256]; propanal [PMID 26079696]; silicon dioxide [PMID 25895662]; sodium arsenite [PMID 28595984, 29301061, 29361514, 34032870]; sunitinib [PMID 31533062]; testosterone [PMID 21592394]; urethane [PMID 28818685]; zoledronic acid [PMID 24714768].